# NrdR regulon

Organism: Arthrobacter aurescens TC1
Source: RegPrecise 3
Regulator type: Transcription factor
Regulation mode: repressor
Size: 5 genes in 2 operons
Method: comparative genomics reconstruction; positions are relative to the first gene's start codon

Regulated operons:
Operon nrdH-nrdI-nrdE-nrdF
  Sites: ATACATCATCTTGGGG at -201 (score 4.1); GCACTACATGTAGTAT at -169 (score 4.9)
  nrdH (AAur_2341): Glutaredoxin-like protein NrdH, required for reduction of Ribonucleotide reductase class Ib
  nrdI (AAur_2340): Ribonucleotide reduction protein NrdI
  nrdE (AAur_2339): Ribonucleotide reductase of class Ib (aerobic), alpha subunit (EC 1.17.4.1)
  nrdF (AAur_2338): Ribonucleotide reductase of class Ib (aerobic), beta subunit (EC 1.17.4.1)
Operon nrdR
  Sites: CCACTACATATATGGG at -165 (score 4.5); CCACTACATGTAGTAA at -143 (score 4.9)
  nrdR (AAur_1725): Ribonucleotide reductase transcriptional regulator NrdR

Biological process: Deoxyribonucleotide biosynthesis
Effector: Deoxyribonucleotides
Regulator family: NrdR
Regulator locus tag: AAur_1725
Regulog: NrdR - Micrococcineae
